Pathway figure: PrRP physiological functions and signaling—summary
Paper: Prolactin-Releasing Peptide: Physiological and Pharmacological Properties. Veronika Pražienková, et al. Int J Mol Sci. 2019 Nov;20(21):5297. PMC6862262, F2
Automatic matches of the figure's words to Homo sapiens gene names (unchecked): FOS, CREB3L2, CREB5, CREB3L1, CREB3, CREB1, ATF2, CREM, CREB3L4, ATF1, CREB3L3, MAPK1, MAPK3, PRLHR, MTOR, PRKAR1B, PRKACB, PRKACG, PRKAR1A, PRKAR2A, PRKAR2B, PRKACA, AKT2, AKT1, AKT3, PRKCI, PRKD3, PRKCA, PRKCB, PRKCD, PRKCE, PRKCG, PRKCH, PRKCQ, PRKCZ, MAPK9, MAPK10, MAPK8

Caption: PrRP physiological functions and signaling—summary. PrRP and its agonist exerts its effect through GPR10. Blue arrow represents activation of the signaling pathway, T-bar represents blocking of the signaling pathway. PrRP stimulated calcium release (Ca2+) in calcium mobilization assay and rapidly activated extracellular signal-regulated protein kinase (ERK – blue). It also activated c-Jun N-terminal protein kinase (JNK—light blue) and phosphorylated cAMP response element-binding protein (CREB—grey). Pertussis toxin (PTX—black) blocked the ERK and Akt activation induced by PrRP. PrRP activated the PI3K B/Akt-mammalian target of rapamycin (PI3K-Akt-mTOR) pathways in leiomyoma cells (PI3K—pink, PKB/Akt—green,.mTOR—yellow). PrRP significantly stimulated both the PKA (dark green) and PKC (orange) pathways.
